Subunit: FGFR4
Organism: Homo sapiens

Complexes listed under this subunit:
FGFR4 x2, FGF23, KL [PDB; PDB:7ysw]
FGF21-FGFR4-KLB complex: FGFR4, KLB, FGF21 [CORUM; PMID 17452648]
FGFR4-KLB complex: FGFR4, KLB [CORUM, CellPhoneDB; PMID 17627937, 17452648]
FGFR4 x2 [PDB; PDB:6j6y, PDB:5nud, PDB:7tyd, PDB:7vjl, PDB:7v29, PDB:5nwz, PDB:8w5c, PDB:7n1j]